# MAPK10
Type: protein
Organism: Homo sapiens
Identifier: P53779
Protein name: Mitogen-activated protein kinase 10

Curated causal relations that act on it:
- NGFR (Tumor necrosis factor receptor superfamily member 16) up-regulates MAPK10 (indirect).
  Evidence (PMID 14699954; Homo sapiens): Jnk3 is expressed exclusively in the nervous system and recent evidence indicates that this jnk isoform may be required for p75ntr-mediated cell death
- TNFRSF17 (Tumor necrosis factor receptor superfamily member 17) up-regulates MAPK10 (indirect).
  Evidence (PMID 10903733; Homo sapiens): Overexpression of bcma activates jnk
- MAPK8IP3 (C-Jun-amino-terminal kinase-interacting protein 3) up-regulates MAPK10 by binding.
  Evidence (PMID 15767678; Homo sapiens): The c-jun nh2-terminal kinase (jnk)-interacting protein (jip) group of scaffold proteins (jip1, jip2, and jip3) can interact with components of the jnk signaling pathway and potently activate jnk.
- IL1R1 (Interleukin-1 receptor type 1) up-regulates the activity of MAPK10 by phosphorylation.
  Evidence (PMID 9625767; Homo sapiens, macrophage): Il-1 binding to its receptor triggers a cascade of signaling events, including activation of the stress-activated mitogen-activated protein (map) kinases, c-jun nh2-terminal kinase (jnk) and p38 map kinase, as well as transcription factor nuclear factor kappab (nf-kappab
- MAP2K4 (Dual specificity mitogen-activated protein kinase kinase 4) up-regulates MAPK10 by phosphorylation at Thr221 (AGTSFMMtPYVVTRY), Tyr223 (TSFMMTPyVVTRYYR).
  Evidence (PMID 11062067; Homo sapiens; Phosphorylation of a threonine and a tyrosine residue in a Thr-Pro-Tyr motif.): A map kinase kinase kinase (mapkkk), termed ask1, was identified that activated two different subs of map kinase kinases (mapkk), sek1 (or mkk4) and mkk3/mapkk6 (or mkk6), which in turn activated stress-activated protein kinase (sapk, also known as jnk;c-jun amino-terminal kinase) and p38 subs of map kinases, respectively. Here we report that mkk4 shows a striking preference for the tyrosine residue (tyr-185), and mkk7 a striking preference for the threonine residue (thr-183) in three sapk1/jnk1 isoforms tested (jnk1 alpha 1, jnk2 alpha 2 and jnk3 alpha 1).
  Evidence (PMID 17761173; Homo sapiens, HEK-293 cell): We next examined whether the phosphorylation of JNK at threonine 183 (Thr183) and tyrosine 185 (Tyr185) was enhanced by GRASP‐1 expression. Phosphorylation of Thr183 and Tyr185 by SEK1/MKK4, which is in turn phosphorylated and activated by several kinases including MEKK1, is known to activate JNK1/2/3
  Evidence (PMID 10715136; Homo sapiens; Phosphorylation of a threonine and a tyrosine residue in a Thr-Pro-Tyr motif.): A map kinase kinase kinase (mapkkk), termed ask1, was identified that activated two different subs of map kinase kinases (mapkk), sek1 (or mkk4) and mkk3/mapkk6 (or mkk6), which in turn activated stress-activated protein kinase (sapk, also known as jnk;c-jun amino-terminal kinase) and p38 subs of map kinases, respectively. Here we report that mkk4 shows a striking preference for the tyrosine residue (tyr-185), and mkk7 a striking preference for the threonine residue (thr-183) in three sapk1/jnk1 isoforms tested (jnk1 alpha 1, jnk2 alpha 2 and jnk3 alpha 1).
  Evidence (PMID 11242034; Homo sapiens; Phosphorylation of a threonine and a tyrosine residue in a Thr-Pro-Tyr motif.): A map kinase kinase kinase (mapkkk), termed ask1, was identified that activated two different subs of map kinase kinases (mapkk), sek1 (or mkk4) and mkk3/mapkk6 (or mkk6), which in turn activated stress-activated protein kinase (sapk, also known as jnk;c-jun amino-terminal kinase) and p38 subs of map kinases, respectively. Here we report that mkk4 shows a striking preference for the tyrosine residue (tyr-185), and mkk7 a striking preference for the threonine residue (thr-183) in three sapk1/jnk1 isoforms tested (jnk1 alpha 1, jnk2 alpha 2 and jnk3 alpha 1).
  Evidence (PMID 15911620; Homo sapiens): Two mapkks, sek1 and mkk7, synergistically activate jnk. Sek1 prefers the tyr-185 residue, and mkk7 prefers the thr-183 residue (17, 19).
  Evidence (PMID 8974401; Homo sapiens; Phosphorylation of a threonine and a tyrosine residue in a Thr-Pro-Tyr motif.): A map kinase kinase kinase (mapkkk), termed ask1, was identified that activated two different subgroups of map kinase kinases (mapkk), sek1 (or mkk4) and mkk3/mapkk6 (or mkk6), which in turn activated stress-activated protein kinase (sapk, also known as jnk;c-jun amino-terminal kinase) and p38 subgroups of map kinases, respectively. here we report that mkk4 shows a striking preference for the tyrosine residue (tyr-185), and mkk7 a striking preference for the threonine residue (thr-183) in three sapk1/jnk1 isoforms tested (jnk1 alpha 1, jnk2 alpha 2 and jnk3 alpha 1).
- MAP2K4 (Dual specificity mitogen-activated protein kinase kinase 4) up-regulates the activity of MAPK10 by phosphorylation at Tyr223 (TSFMMTPyVVTRYYR).
  Evidence (PMID 10715136; in vitro): Activation of JNK3 alpha 1 requires both MKK4 and MKK7. both MKK4 and MKK7 were required for bisphosphorylation and maximal enzyme activity. a processive mechanism for JNK3R1 activation that requires phosphorylation of Thr 221 by MKK7 prior to phosphorylation of Tyr 223 by MKK4
- MAP2K6 (Dual specificity mitogen-activated protein kinase kinase 6) up-regulates MAPK10 by phosphorylation.
  Evidence (PMID 8974401; Homo sapiens): A map kinase kinase kinase (mapkkk), termed ask1, was identified that activated two different subgroups of map kinase kinases (mapkk), sek1 (or mkk4) and mkk3/mapkk6 (or mkk6), which in turn activated stress-activated protein kinase (sapk, also known as jnk;c-jun amino-terminal kinase)
- MAP2K7 (Dual specificity mitogen-activated protein kinase kinase 7) up-regulates MAPK10 by phosphorylation at Thr221 (AGTSFMMtPYVVTRY).
  Evidence (PMID 11062067; Homo sapiens; Phosphorylation of a threonine and a tyrosine residue in a Thr-Pro-Tyr motif): Here we report that mkk4 shows a striking preference for the tyrosine residue (tyr-185), and mkk7 a striking preference for the threonine residue (thr-183) in three sapk1/jnk1 isoforms tested (jnk1 alpha 1, jnk2 alpha 2 and jnk3 alpha 1)these results indicate that hgk, a novel activator of the jnk pathway, may function through tak1, and that the hgk --> tak1 --> mkk4, mkk7 --> jnk kinase cascade may mediate the TNF-alphalpha signaling pathway.
  Evidence (PMID 15911620; Homo sapiens): Two mapkks, sek1 and mkk7, synergistically activate jnk. Sek1 prefers the tyr-185 residue, and mkk7 prefers the thr-183 residue (17, 19).
  Evidence (PMID 9890973; Homo sapiens, HEK-293 cell; Phosphorylation of a threonine and a tyrosine residue in a Thr-Pro-Tyr motif): Here we report that mkk4 shows a striking preference for the tyrosine residue (tyr-185), and mkk7 a striking preference for the threonine residue (thr-183) in three sapk1/jnk1 isoforms tested (jnk1 alpha 1, jnk2 alpha 2 and jnk3 alpha 1)these results indicate that hgk, a novel activator of the jnk pathway, may function through tak1, and that the hgk --> tak1 --> mkk4, mkk7 --> jnk kinase cascade may mediate the TNF-alphalpha signaling pathway.
- MAP2K7 (Dual specificity mitogen-activated protein kinase kinase 7) up-regulates the activity of MAPK10 by phosphorylation at Thr221 (AGTSFMMtPYVVTRY).
  Evidence (PMID 10715136; in vitro): Activation of JNK3 alpha 1 requires both MKK4 and MKK7. both MKK4 and MKK7 were required for bisphosphorylation and maximal enzyme activity. a processive mechanism for JNK3R1 activation that requires phosphorylation of Thr 221 by MKK7 prior to phosphorylation of Tyr 223 by MKK4
- MAPK14 (Mitogen-activated protein kinase 14) down-regulates MAPK10 (indirect).
  Evidence (PMID 20626350; Homo sapiens): Jnk and p38 mapk activation have antagonistic effects in many cases. Froma a mechanicistic point of view, the p38 mapk pathway can negatively regulate jnk activity at the level of map3ks, either by phosphorylating mlk3 or the tak1 regulatory subunit tab1
- 4-(2,3-dihydro-1,4-benzodioxin-6-yl)-3-[(5-nitro-2-thiazolyl)thio]-1H-1,2,4-triazol-5-one (chemical) down-regulates MAPK10 by chemical inhibition.
  Evidence (PMID 18922779; Homo sapiens): Bi-78d3, dose-dependently inhibits the phosphorylation of jnk substrates both in vitro and in cell.
- anthra[1,9-cd]pyrazol-6(2H)-one (chemical) down-regulates MAPK10 by chemical inhibition.
  Evidence (PMID 11717429; Homo sapiens): We report the identification of an anthrapyrazolone series with significant jnk1, -2, and -3 (k(i) = 0.19 microm). To determine whether jnk activity is required for stress-induced translocation of bax to the mitochondria, we examined the effect of sp600125, a jnk inhibitor.
  Evidence (PMID 15071501; Homo sapiens): We report the identification of an anthrapyrazolone series with significant jnk1, -2, and -3 (k(i) = 0.19 microm). To determine whether jnk activity is required for stress-induced translocation of bax to the mitochondria, we examined the effect of sp600125, a jnk inhibitor.
- profenamine (chemical) down-regulates MAPK10 by chemical inhibition.
  Evidence (PMID 19261605; Homo sapiens, brain; Inhibitor of p38;ATP binding pocket): Indazole-based inhibitors exemplified by sr-3737 were potent inhibitors of both jnk3 (ic50 12 nm).
- CDK5 (Cyclin-dependent kinase 5) down-regulates the activity of MAPK10 by phosphorylation at Thr131 (ISLLNVFtPQKTLEE).
  Evidence (PMID 11823425; Homo sapiens, HEK-293 cell): Here, we show that cdk5 directly phosphorylates c-Jun N-terminal kinase 3 (JNK3) on Thr131 and inhibits its kinase activity, leading to reduced c-Jun phosphorylation.